GPER1 (G protein-coupled estrogen receptor 1)
Signalling relations curated in SPIKE. Organism: Homo sapiens.

- Member of: Rhodopsin-delta (family)